Use of multitarget tyrosine kinase inhibitors to attenuate platelet-derived growth factor signalling in lung disease
Use of multitarget tyrosine kinase inhibitors to attenuate platelet-derived growth factor signalling in lung disease. Rana Kanaan, et al. Eur Respir Rev. 2017 Dec 31;26(146):170061. PMC9488848, F2

Platelet-derived growth factor (PDGF) signalling pathway. Binding of distinct dimeric PDGF ligands to the respective receptor dimer leads to autophosphorylation of the tyrosine residues within their intracellular domains. Autophosphorylation then leads to transduction of signals via recruitment of surrounding proteins containing Src homology region 2. These include domains such as Grb2, Grb7, SHC, PI3K and GTPase-activating protein for Ras. Signal transduction occurs via two main pathways: 1) the PI3K pathway, which mediates Akt signalling for the promotion of cell survival and 2) the mitogen-activated protein kinase (MAPK) cascade. Hydrolytic conversion of RAS-guanosine diphosphate (GDP) to RAS-guanosine triphosphate (GTP) leads to activation of MAPK cascade members, such as extracellular signal-regulated kinase (ERK) or MAPK kinase (MEK) via RAF1, resulting in gene target transcription. This pathway is important for cell growth, proliferation, differentiation and migration. Son of sevenless (SOS) is a nucleotide exchange factor for Ras.

Text mining of the figure suggests these Homo sapiens genes: GRB2, PTEN, MTOR
